Organism: Mus musculus
Assembly: Heterodimer

Components:
Tdrd3 (Tudor domain-containing protein 3, UniProt Q91W18-1), 1 copy
Top3b (DNA topoisomerase 3-beta-1, UniProt Q9Z321), 1 copy

EC: 5.6.2.1
Evidence: biological system reconstruction evidence based on orthology evidence used in manual assertion (ECO:0005544)

Complex: TDRD3-TOP3B type IA topoisomerase complex
Complex Portal accession: CPX-3302

DNA/RNA type IA topoisomerase family, which transiently cleaves and rejoins one strand of the DNA duplex, relaxing supercoiled DNA and torsional tension of DNA introduced during DNA replication and transcription, resolving recombination intermediates during meiosis and DNA repair. Transiently traps the 5-prime end of the cleaved DNA by covalent bonding via catalytic tyrosine residues.

Properties: The toroidal-shaped catalytic domain of Top3b binds the OB-fold domain of Tdrd3. The Tdrd3 OB-fold domain harbors the insertion loop, which is protruding from the core structure. Both the insertion loop and core region interact with Top3b.

Gene Ontology: DNA topoisomerase I-TDRD3 complex (GO:0140225); double-stranded RNA binding (GO:0003725); single-stranded RNA binding (GO:0003727); nucleus (GO:0005634); DNA topoisomerase type I activity (GO:0003917); single-stranded DNA binding (GO:0003697); DNA topological change (GO:0006265)